Transcription factor: Irf1 (interferon regulatory factor 1)
Species: Mus musculus
Database: TRRUST v2
Content: regulatory links found by sentence-based text mining and checked by hand

Activated targets (16):
- Ccl5 (C-C motif chemokine ligand 5): PMID 16707500, 25957166
- Cfb (complement factor B): PMID 11745388
- Ciita (class II transactivator): PMID 11464288, 14530341
- Cxcl10 (C-X-C motif chemokine ligand 10): PMID 19929594
- Cxcl11 (chemokine (C-X-C motif) ligand 11): PMID 17202361
- Gbp2 (guanylate binding protein 2): PMID 17293456
- H4c14 (H4 clustered histone 14): PMID 11278666
- Il12a (interleukin 12a): PMID 14568984, 15489234, 16824573
- Il27 (interleukin 27): PMID 20083668, 24214980, 20435892
- Mapk14 (mitogen-activated protein kinase 14): PMID 12232043
- Myd88 (myeloid differentiation primary response gene 88): PMID 7567467
- Nos2 (nitric oxide synthase 2, inducible): PMID 25957166, 9510192
- Sell (selectin, lymphocyte): PMID 19041738
- Socs1 (suppressor of cytokine signaling 1): PMID 10820262
- Tap2 (transporter 2, ATP-binding cassette, sub-family B (MDR/TAP)): PMID 11238639
- Tnf (tumor necrosis factor): PMID 25957166, 18802049

Repressed targets (2):
- Il4 (interleukin 4): PMID 25280793
- Foxp3 (forkhead box P3): PMID 18641303

Targets reported both ways (1):
- Il12b (interleukin 12b): PMID 12417340, 12517966, 16893987, 25957166, 17924060, 10975815

Targets, direction not stated (6):
- Tap1 (transporter 1, ATP-binding cassette, sub-family B (MDR/TAP)): PMID 14735146
- Pigr (polymeric immunoglobulin receptor): PMID 9973374
- Cdkn1a (cyclin dependent kinase inhibitor 1A): PMID 15509808
- Ifnb1 (interferon beta 1, fibroblast): PMID 15494505
- Upp1 (uridine phosphorylase 1): PMID 20544543
- Ifng (interferon gamma): PMID 18802049
